Text mining of the figure suggests these Homo sapiens genes: IFNG, IL2, JAK1, STAT3, TNFAIP3, MICA
Text mining of the figure suggests these Mus musculus genes: Ifng, Il2, Jak1, Stat3, Tnfaip3

Caption: Inflammation-driven lymphomagenesis in coeliac disease (CD). (A) Left panel: in active CD, cytokines produced by gluten-specific CD4+ T cells cooperate with interleukin (IL)-15 to stimulate the expansion and cytotoxic activation of polyclonal CD8+ T intraepithelial lymphocytes (IEL) that drive a cytolytic attack of epithelium. Middle panel: in type 2 refractory CD (RCD2), innate-like T IEL that have acquired somatic mutations and notably gain-of-function (GOF) mutations in Janus kinase 1 (JAK1) or signal transducer and activator of transcription 3 (STAT3) can clonally expand and outcompete CD8+ T IEL in the cytokine-rich CD intestine. Transformation is fostered by the acquisition of additional mutations, notably in TNFAIP/A20, which enhances the nuclear factor kappa B pathway, and in epigenetic regulators. Due to their natural killer (NK)-like functions, RCD2 IEL can induce severe epithelial lesions. Right panel: further accumulation of mutations in the clonally expanded RCD2 IEL ultimately lead to enteropathy-associated T cell lymphoma (EATL). While EATL generally develops from RCD2, it can also develop without a prior step of RCD2. (B) Schematic representation of the JAK1-STAT3 pathway. Its activation both by cytokines produced by CD4+ T cells and IL-15 explains its importance in the activation of normal CD8+ T IEL and RCD2 IEL. Created with Biorender.com.
Paper: Immunopathogenesis and environmental triggers in coeliac disease. Anais Levescot, et al. Gut. 2022 Nov;71(11):2337-2349. PMC9554150, F4
Pathway figure: Immunopathogenesis and environmental triggers in coeliac disease
